Receptor: TENM2
Organism: Homo sapiens
Protein name: Teneurin-2

Ligands in cell-cell communication lists:
- ADGRL1 (Adhesion G protein-coupled receptor L1): listed by ConnectomeDB2025; most lists have ligand and receptor the other way round; inferred from the human pair; PMID 21724987